Ortholog: cationic peptide transport system ATP-binding protein
KEGG ortholog K19230
Symbol: sapF

[Pathways]
- Cationic antimicrobial peptide (CAMP) resistance (map01503)
- ABC transporters (map02010)

[Functional classification]
- KEGG Orthology (KO) > Brite Hierarchies > Protein families: signaling and cellular processes > Transporters
- Transporters > ABC transporters, prokaryotic type > Peptide and nickel transporters > Cationic peptide transporter

[Genes in model organisms]
- Escherichia coli K-12 MG1655: sapF

[Cross-references]
- COG: COG1124
- TC: 3.A.1.5.5 3.A.1.5.42 3.A.1.5.44

[References]
- Shelton CL et al. Sap transporter mediated import and subsequent degradation of antimicrobial peptides in Haemophilus. PLoS Pathog 7:e1002360 (2011) doi:10.1371/journal.ppat.1002360
- Harms C et al. Identification of the ABC protein SapD as the subunit that confers ATP dependence to the K+-uptake systems Trk(H) and Trk(G) from Escherichia coli K-12. Microbiology 147:2991-3003 (2001) doi:10.1099/00221287-147-11-2991
